OptFlux repository model iCyn731: superpathway of ergosterol biosynthesis I
Organism: an organism that the file does not name
1 reaction and 1 gene.
The model file names no subsystems; reactions are grouped by the subsystem or pathway that their identifiers have in BiGG, VMH, KEGG or MetaCyc, so a group may be only a fragment of its pathway.

reaction | equation | compartment | EC | gene rule | PMID
Squalene synthase | H+ + NADPH + 2 Farnesyldiphosphate => 2 PPi + NADP + Supraene | cytosol | 2.5.1.21 | Cyan7425_4822 | -